Candidate Homo sapiens genes, from OCR of the figure and alias matching: CAPN2, RALB, RHOF, PLCG1, ZYX, CAPN1, PARVA, PXN, TLN1, ARF4, CRKL, MRAS, RAP1B, VCL, ARF6, RRAS2, HRAS, AKT2, ATM, PTK2, TLN2, RHOG, RAP1A, TTN, BRAF, BCAR1, MAPK8, RALA, RAC1, PFN2, NRAS, RAC3, CDC42, GRB2, VASP, GSN, ABL1, MAPK1, ACTB, ARPC3, GSK3B, MAPK3, WASL, PAK4, ARF1, ACTR3, ACTR2, ARPC4, RAC2, ARPC2, RHOA, ACTA2, RAP2B, NCK1, RHOC, RRAS, PAK3, RHOT2, PAK2, KRAS, MYLK, PFN1, RHOB

Caption: The interaction and localization of proteins belonging to the integrin signaling pathway and found in samples 2 and/or 3. The focal adhesion proteins paxillin (PXN), vinculin (VCL), PTK2 as well as ADB-ribosylation factor 6 (ARF6), marked by a green rim, may be influenced by the protein of ASAP1 (Arf-GAP with SH3 domain, ANK repeat and PH domain-containing protein 1), marked by a red rim, found only in sample 2 as well as by p130cas and Mitogen-activated protein kinase 8 (MAPK8) proteins, marked by a blue rim, found only in sample 3. Arrows indicate interaction; schemes of a membrane bilayer, a nucleus (circle) and a mitochondrion outline localization.
Paper: Proteome Analysis of Human Follicular Thyroid Cancer Cells Exposed to the Random Positioning Machine. Johann Bauer, et al. Int J Mol Sci. 2017 Mar;18(3):546. PMC5372562, F2
Pathway figure: Interaction and localization of proteins belonging to the integrin signaling pathway and found in samples 2 and/or 3
